Major receptors and signaling pathways/proteins involved in atrophy and hypertrophy
Skeletal muscle: A review of molecular structure and function, in health and disease. Kavitha Mukund, et al. Wiley Interdiscip Rev Syst Biol Med. 2020 Jan-Feb;12(1):e1462. PMC6916202, F12

Schematic representation of the major receptors and signaling pathways/proteins involved in atrophy and hypertrophy. We identify only the major molecular actors within each pathway for the sake of simplicity. The IGF/AKT pathway forms a crucial pathway for hypertrophy in muscle. While activation of MURF1/Atrogin1 via the SMAD, NFκB and STAT signaling lead to atrophy

Automatic matches of the figure's words to Homo sapiens gene names (unchecked): IGF1, IGF1R, IRS1, TRAF2, TRAF3, FBXO40, SMAD3, SMAD2, MTOR, STAT3, GSK3B, F3, HDAC4
Automatic matches of the figure's words to Mus musculus gene names (unchecked): Igf1, Igf1r, Irs1, Traf2, Traf3, Fbxo40, Smad3, Smad2, Mtor, Stat3, Gsk3b, F3, Hdac4
